# CYP2J2 (Cytochrome P450 2J2, P51589), Homo sapiens

Lipid metabolism enzyme curated in SwissLipids (SLP:000001594). Curated reactions: 13.

1. (5Z,8Z,11Z,14Z)-eicosatetraenoate + reduced-[NADPH--hemoprotein reductase] + O2 => (14S,15R)-epoxy-(5Z,8Z,11Z)-eicosatrienoate + oxidized-[NADPH--hemoprotein reductase] + H+ + H2O (RHEA:49857)
2. O2 + reduced-[NADPH--hemoprotein reductase] + (5Z,8Z,11Z,14Z)-eicosatetraenoate => (14R,15S)-epoxy-(5Z,8Z,11Z)-eicosatrienoate + oxidized-[NADPH--hemoprotein reductase] + H2O + H+ (RHEA:49861)
3. (5Z,8Z,11Z,14Z)-eicosatetraenoate + O2 + reduced-[NADPH--hemoprotein reductase] => H2O + oxidized-[NADPH--hemoprotein reductase] + H+ + (11S,12R)-epoxy-(5Z,8Z,14Z)-eicosatrienoate (RHEA:49877)
4. (5Z,8Z,11Z,14Z)-eicosatetraenoate + O2 + reduced-[NADPH--hemoprotein reductase] => oxidized-[NADPH--hemoprotein reductase] + (11R,12S)-epoxy-(5Z,8Z,14Z)-eicosatrienoate + H2O + H+ (RHEA:49881)
5. O2 + (5Z,8Z,11Z,14Z)-eicosatetraenoate + reduced-[NADPH--hemoprotein reductase] => H2O + H+ + oxidized-[NADPH--hemoprotein reductase] + (8S,9R)-epoxy-(5Z,11Z,14Z)-eicosatrienoate (RHEA:49929)
6. reduced-[NADPH--hemoprotein reductase] + O2 + (5Z,8Z,11Z,14Z)-eicosatetraenoate => H+ + H2O + oxidized-[NADPH--hemoprotein reductase] + (8R,9S)-epoxy-(5Z,11Z,14Z)-eicosatrienoate (RHEA:49885)
7. O2 + (5Z,8Z,11Z,14Z)-eicosatetraenoate + reduced-[NADPH--hemoprotein reductase] => oxidized-[NADPH--hemoprotein reductase] + 5,6-epoxy-(8Z,11Z,14Z)-eicosatrienoate + H2O + H+ (RHEA:49937)
8. (5Z,8Z,11Z,14Z,17Z)-eicosapentaenoate + O2 + reduced-[NADPH--hemoprotein reductase] => (17R,18S)-epoxy-(5Z,8Z,11Z,14Z)-eicosatetraenoate + H2O + H+ + oxidized-[NADPH--hemoprotein reductase] (RHEA:39780)
9. 1 (4Z,7Z,10Z,13Z,16Z,19Z)-docosahexaenoate + 1 O2 + 1 FMNH2 => 1 (19R,20S)-epoxy-(4Z,7Z,10Z,13Z,16Z)-docosapentaenoate + 1 H2O + 1 H+ + 1 FMN (RHEA:52121)
10. 1 (4Z,7Z,10Z,13Z,16Z,19Z)-docosahexaenoate + 1 O2 + 1 FMNH2 => 1 FMN + 1 H2O + 1 H+ + 1 (19S,20R)-epoxy-(4Z,7Z,10Z,13Z,16Z)-docosapentaenoate (RHEA:52125)
11. (5Z,8Z,11Z,14Z,17Z)-eicosapentaenoate + O2 + reduced [NADPH—hemoprotein reductase] => (17S,18R)-epoxy-(5Z,8Z,11Z,14Z)-eicosatetraenoate + H2O + H+ + oxidized [NADPH—hemoprotein reductase] (RHEA:39784)
12. 1 (15S)-hydroperoxy-(5Z,8Z,11Z,13E)-eicosatetraenoate => 1 (13S)-hydroxy-(14S,15S)-epoxy-(5Z,8Z,11Z)-eicosatrienoate (RHEA:53401)
13. 15(S)-HPETE => (13R)-hydroxy-(14S,15S)-epoxy-(5Z,8Z,11Z)-eicosatrienoate (RHEA:37960)